Peroxiredoxin type-2 (AHP1, YLR109W, UniProt P38013); also called AHPC1, Cytoplasmic thiol peroxidase 3, cTPx 3, Peroxiredoxin type II, Peroxisomal alkyl hydroperoxide reductase, TPx type II, Thiol-specific antioxidant II, TSA II, Thioredoxin peroxidase type II, Thioredoxin reductase type II

Organism: Saccharomyces cerevisiae S288C
EC: 1.11.1.24
Location: Cytoplasm
General function: Posttranslational modification, protein turnover, chaperones
Specific function: Thiol-specific antioxidant protein with alkyl hydroperoxidase activity. Involved in osmotic stress resistance and detoxification of the cell. Preferentially eliminates organic peroxides rather than H(2)O(2). Involved in cellular Mn(2+) homeostasis

Gene Ontology
Function: oxidoreductase activity; catalytic activity
Process: cellular process; cellular homeostasis; cell redox homeostasis

References
PMID 9090053, PMID 9169871, PMID 14555475, PMID 9888818, PMID 7895733, PMID 9988687, PMID 10635552, PMID 10681558, PMID 15665377, PMID 17287358, PMID 18407956, PMID 14640681, PMID 14562106